Organism: Rhodopseudomonas palustris (strain BisB18)

Sub-pathway: 1-deoxy-D-xylulose 5-phosphate from D-glyceraldehyde 3-phosphate and pyruvate
Step 1 of 1: 1-deoxy-D-xylulose-5-phosphate synthase, gene dxs (RPC_1149), UniProt Q21A74, EC 2.2.1.7
  D-glyceraldehyde 3-phosphate + pyruvate + H(+) = 1-deoxy-D-xylulose 5-phosphate + CO2 [RHEA:12605]
  Cofactors: Mg(2+), thiamine diphosphate
  Evidence for the pathway: by sequence model

Pathway: 1-deoxy-D-xylulose 5-phosphate biosynthesis (metabolic intermediate biosynthesis) in Rhodopseudomonas palustris (strain BisB18).
